Niacin
Rattus norvegicus, Comparative Toxicogenomics Database, MeSH D009525

Niacin results in increased expression of mRNA:
- Abca1, Arhgap8, Chn2, Cst11, Cst8, Dusp5, Ecel1, Egr2, Ggt1, Lcn5, Litaf, Map2, Pdk4, Spink5, St6gal1, Tesc (PMID 20303128)
- Angpt1, Tek, Vegfa (PMID 17557352)

Niacin results in decreased expression of protein:
- Ccl2, Cyba, Ncf1, Nfkb1, Nox4, Ptgs1, Rela, Serpine1, Tgfb1 (PMID 19420110)
- Abca1, Abcg1, Cd36, Mlxipl, Scarb1 (PMID 19878707)
- Hif1a, Tfrc (PMID 18549825)
- Agt (PMID 18374418)
- Rtn4r (PMID 20671245)

Niacin results in increased expression of protein:
- Bdnf, Ntrk2, Syp (PMID 20671245)
- Adam17, Notch1 (PMID 19223914)
- Fabp1, Ppara (PMID 19878707)
- Adipoq (PMID 19141678)
- Cat (PMID 19420110)

Niacin results in increased phosphorylation of protein:
- Nos3, Tek (PMID 17557352)
- Eif2a (PMID 12837665)

Niacin results in decreased activity of protein:
- Ace (PMID 18374418)
- Stat5a (PMID 15746188)

Niacin deficiency results in increased expression of protein:
- Cdkn1a (PMID 17516866)

Niacin results in decreased expression of mRNA:
- Pck1 (PMID 20303128)

Niacin deficiency affects the expression of protein:
- Tp53 (PMID 17516866)

Niacin deficiency results in decreased expression of mRNA:
- Tp53 (PMID 17516866)

Interactions in context:
- ACMSD protein affects the abundance of Niacin (PMID 12036039)
- Dibutyl Phthalate affects the reaction [ACMSD protein affects the abundance of Niacin] (PMID 12036039)
- [Diethylhexyl Phthalate results in decreased activity of ACMSD protein] which results in increased abundance of Niacin (PMID 12036039)
- [Niacin co-treated with Chromium] results in increased phosphorylation of AKT1 protein (PMID 19027847)
- [Niacin co-treated with Chromium] results in increased activity of CAT protein (PMID 16931439)
- [Niacin co-treated with Chromium] inhibits the reaction [CAV1 protein binds to NOS3 protein] (PMID 19027847)
- [Niacin co-treated with Chromium] results in decreased expression of CAV1 protein (PMID 19027847)
- [Niacin co-treated with Chromium] promotes the reaction [SLC2A4 protein binds to CAV3 protein] (PMID 19027847)
- [Niacin co-treated with Chromium] results in increased expression of CAV3 protein (PMID 19027847)
- Etoposide promotes the reaction [Niacin deficiency results in increased expression of CDKN1A protein] (PMID 17516866)
- Niacin results in decreased phosphorylation of and results in decreased activity of EIF4EBP1 protein (PMID 12837665)
- Niacin results in decreased phosphorylation of and results in increased activity of FOXO1 protein (PMID 20303128)
- [Niacin analog binds to and results in increased activity of HCAR2 protein] which results in decreased abundance of Fatty Acids, Nonesterified (PMID 19309152)
- Niacin binds to and results in increased activity of HCAR2 protein (PMID 17804224, 19309152)
- [Niacin binds to and results in increased activity of HCAR2 protein] which results in decreased abundance of Fatty Acids, Nonesterified (PMID 17804224)
- [[Niacin binds to Chromium] which co-treated with Cardiotonic Agents] results in increased expression of HMOX1 protein (PMID 16840737)
- [[Niacin binds to Chromium] which co-treated with Cardiotonic Agents] results in increased expression of HSPB1 protein (PMID 16840737)
- [Niacin co-treated with Chromium] inhibits the reaction [Dietary Fats results in increased expression of ICAM1 mRNA] (PMID 18622720)
- [Niacin co-treated with Chromium] inhibits the reaction [Dietary Fats results in increased expression of ICAM1 protein] (PMID 18622720)
- Niacin inhibits the reaction [lipopolysaccharide, E. coli O26-B6 results in increased expression of IL6 mRNA] (PMID 20975550)
- Niacin inhibits the reaction [lipopolysaccharide, E. coli O26-B6 results in increased expression of IL6 protein] (PMID 20975550)
- Niacin results in decreased phosphorylation of and results in decreased activity of MTOR protein (PMID 12837665)
- Niacin inhibits the reaction [lipopolysaccharide, E. coli O26-B6 results in decreased expression of NFKBIA protein] (PMID 20975550)
- Niacin inhibits the reaction [lipopolysaccharide, E. coli O26-B6 results in increased phosphorylation of NFKBIA protein] (PMID 20975550)
- Niacin inhibits the reaction [Silicon Dioxide results in increased expression of and results in increased activity of NOS2 protein] (PMID 15182488)
- [Niacin co-treated with Chromium] results in increased phosphorylation of NOS3 protein (PMID 19027847)
- [Niacin co-treated with Chromium] inhibits the reaction [Dietary Fats results in increased expression of OLR1 mRNA] (PMID 18622720)
- [Niacin co-treated with Chromium] inhibits the reaction [Dietary Fats results in increased expression of OLR1 protein] (PMID 18622720)
- Niacin deficiency affects the reaction [Etoposide results in increased cleavage of PARP1 protein] (PMID 17516866)
- QPRT protein results in increased abundance of Niacin (PMID 11758903)
- Niacin inhibits the reaction [lipopolysaccharide, E. coli O26-B6 results in increased expression of and results in increased activity of RELA protein] (PMID 20975550)
- Niacin results in decreased phosphorylation of and results in decreased activity of RPS6KB1 protein (PMID 12837665)
- SLC16A1 protein results in increased import of Niacin (PMID 10579682)
- Niacin promotes the reaction [SLC22A7 protein results in increased export of Orotic Acid] (PMID 22981274)
- [Niacin co-treated with Chromium] results in increased localization of SLC2A4 protein (PMID 19027847)
- [Niacin co-treated with Chromium] results in increased expression of STAR protein (PMID 17934701)
- [[Niacin co-treated with Chromium] results in increased expression of STAR protein] which results in increased export of Cholesterol (PMID 17934701)
- Niacin inhibits the reaction [lipopolysaccharide, E. coli O26-B6 results in increased expression of TNF mRNA] (PMID 20975550)
- Niacin inhibits the reaction [lipopolysaccharide, E. coli O26-B6 results in increased expression of TNF protein] (PMID 20975550)
- Niacin deficiency inhibits the reaction [Etoposide results in increased expression of TP53 protein] (PMID 17516866)

Effects on cell and tissue processes:
- Niacin deficiency affects apoptotic process, in Bone Marrow (PMID 19372544)
- Niacin results in increased apoptotic process, in Bone Marrow (PMID 19372544)
- Niacin deficiency affects cell cycle, in Bone Marrow (PMID 19372544)
- [Acetaminophen affects cellular metabolic process] which results in increased secretion of Niacin, in Kidney Tubules, Proximal, Epithelial Cells (PMID 33387578)
- [Tetrachlorodibenzodioxin affects cellular metabolic process] which results in decreased secretion of Niacin, in Kidney Tubules, Proximal, Epithelial Cells (PMID 33387578)
- Niacin deficiency results in increased DNA catabolic process, in Bone Marrow (PMID 19372544)
- Niacin affects glycolytic process, in Heart (PMID 10924076)
- [Niacin co-treated with chromic chloride] inhibits the reaction [[Cholic Acid co-treated with Cholesterol co-treated with Sunflower Oil] results in increased membrane lipid catabolic process], in Kidney (PMID 17124636)
- Niacin results in increased oxidative phosphorylation, in Brain (PMID 6686465)
- Niacin deficiency results in increased response to oxidative stress, in Bone Marrow (PMID 18436439)
- Niacin results in decreased response to oxidative stress, in Kidney (PMID 19420110)
- Niacin results in decreased xenobiotic transport across blood-brain barrier, in Blood-Brain Barrier (PMID 2117062)
- [Niacin results in decreased xenobiotic transport across blood-brain barrier] which results in decreased transport of Acetic Acid, in Blood-Brain Barrier (PMID 2117062)
- [Niacin results in decreased xenobiotic transport across blood-brain barrier] which results in decreased transport of Salicylic Acid, in Blood-Brain Barrier (PMID 2117062)
